MNXR203376: reaction in the MetaNetX namespace

Reaction: a 3'-end 2'-deoxyribonucleotide-DNA + a 5'-end 2'-deoxyribose-5'-monophosphate-DNA = a deoxyribonucleotide-2'-deoxyribose-5'-monophosphate-DNA + H2O
Not balanced or not checked.
Compounds:
- a 3'-end 2'-deoxyribonucleotide-DNA (MNXM1090770; rheaG:13863)
- a 5'-end 2'-deoxyribose-5'-monophosphate-DNA (MNXM1563473; rheaG:19703)
- a deoxyribonucleotide-2'-deoxyribose-5'-monophosphate-DNA (MNXM1563470; rheaG:19699)
- H2O (WATER; mnx:WATER), H2O, charge 0, SMILES [H]O[H]

The same reaction in each source database:
- Rhea 81527: a deoxyribonucleotide-2'-deoxyribose-5'-monophosphate-DNA + H2O = a 5'-end 2'-deoxyribose-5'-monophosphate-DNA + a 3'-end 2'-deoxyribonucleotide-DNA + H(+)
